Pathway figure: The main modulated genes and their reciprocal interactions in the cell
Paper: Early Transcriptional Events During Osteogenic Differentiation of Human Bone Marrow Stromal Cells Induced by Lim Mineralization Protein 3. Camilla Bernardini, et al. Gene Expr. 2010;15(1):27-42. PMC6043822, F6
Possible Homo sapiens genes, matched automatically to the figure's text: PCOLCE, TGFB1, GAST, PHLDA1, PTGER2, HMMR, ALPL, G0S2, SMAD3, CCNA2, COL15A1, WNT4, THBS1, COL11A1, BMP2, PCOLCE2, VCAM1, FLNC, FLNB, CNN3, RCAN1, KRT18, CCNB2

Caption: Schematic representation of the main modulated genes and their reciprocal interactions in the cell. Genes significantly associated to the main biological functions resulted from the functional analysis were associated in the graphical representation of their reciprocal interaction, represented as nodes, and the biological relationship between two nodes is represented as an edge (line). All edges are supported by at least 1 reference from the literature, from a textbook, or from canonical information stored in the Ingenuity Pathways Knowledge Base (www.ingenuity.com). The node color indicates the direction of gene modulations: upregulation (red) or downregulation (green). Nodes are displayed using various shapes that represent the functional class of the gene product. Separate graphs show distinct functional categories significantly associated to the gene list. (a) Cell death/cell growth and proliferation: the transcriptional modulation of the genes in this group pointed toward cell cycle arrest and the inhibition of cell proliferation, which usually precede cell differentiation. (b) Connective tissue development and function, mainly involving genes that interact reciprocally within the TGF-β1 signaling pathway. (c) Muscular and skeletal tissue development and function, which includes genes that interact either directly (such as the ACVR1 receptor on the cell membrance and the SMAD3 regulator in the nucleus) or indirectly (such as IGF2) with the TGF-β1 pathway and genes involved in extracellular matrix deposition (including PCOLCE, PCOLCE2, and the collagen isoforms COL11A1 and COL15A1), suggesting the initial osteoblastic commitment of cells (see text for additional details).
